Category: Leukotriene biosynthesis
Organism: Homo sapiens
Source: UniProt keyword, keyword

Members (7):
- ALOX5, ALOX5AP, GGT5, LTA4H, LTC4S, MGST2, PLA2G4A